Tetrahydrofolate interconversion in Paraburkholderia phytofirmans (strain DSM 17436 / LMG 22146 / PsJN) (Burkholderia phytofirmans)

Class: One-carbon metabolism

Member: Bifunctional protein FolD, gene folD (Bphyt_2595), UniProt B2T5N8, EC 1.5.1.5, 3.5.4.9
  (6R)-5,10-methylene-5,6,7,8-tetrahydrofolate + NADP(+) = (6R)-5,10-methenyltetrahydrofolate + NADPH [RHEA:22812]
  (6R)-5,10-methenyltetrahydrofolate + H2O = (6R)-10-formyltetrahydrofolate + H(+) [RHEA:23700]
  Evidence for the pathway: by sequence model
